Reaction: alpha-D-ribose-1-methylphosphonate-5-triphosphate diphosphohydrolase
KEGG reaction R10186

Equation:
alpha-D-Ribose 1-methylphosphonate 5-triphosphate + H2O <=> alpha-D-Ribose 1-methylphosphonate 5-phosphate + Diphosphate

Compounds:
H2O (C00001, H2O)
Diphosphate (C00013, H4P2O7)
alpha-D-Ribose 1-methylphosphonate 5-triphosphate (C20422, C6H16O16P4)
alpha-D-Ribose 1-methylphosphonate 5-phosphate (C20423, C6H14O10P2)

Substrate-product pairs:
alpha-D-Ribose 1-methylphosphonate 5-triphosphate / alpha-D-Ribose 1-methylphosphonate 5-phosphate (RC00002)

Pathways:
Phosphonate and phosphinate metabolism (map00440)
Metabolic pathways (map01100)

Enzymes:
alpha-D-ribose 1-methylphosphonate 5-triphosphate diphosphatase (EC 3.6.1.63)

Orthologs:
alpha-D-ribose 1-methylphosphonate 5-triphosphate diphosphatase (phnM, K06162): E. coli phnM
